Reaction: 1,2-Diacyl-sn-glycerol(16:1(9Z)/16:0) (MNXM1091520) + Phosphatidylcholine(18:1(9Z)/18:2(9Z,12Z)) (MNXM1093766) = 1-18:1(9Z)-2-lysophosphatidylcholine (MNXM1091652) + Triacylglycerol (16:1(9Z)/16:0/18:2(9Z,12Z)) (MNXM1094192)
Not balanced or not checked.

The same reaction in each source database:
- BiGG: 1-18:1(9Z)-2-lysophosphatidylcholine + Triacylglycerol (16:1(9Z)/16:0/18:2(9Z,12Z)) = 1,2-Diacyl-sn-glycerol(16:1(9Z)/16:0) + Phosphatidylcholine(18:1(9Z)/18:2(9Z,12Z))

Names: Phospholipid: diacylglycerol acyltransferase (16:1(9Z)/16:0/18:2(9Z,12Z))

Source identifiers: BiGG PLDAGAT_HDE_PALM_LNA_PC_6_c
MetaNetX MNXR161489
